A drug

## Properties
- Type: Gene therapy product

## Efficacy
- Antihyperlipidemic

## Diseases
- Lipoprotein lipase deficiency (LPL S447X variant)

## Targets
- LPL* [HSA_VAR:4023v1]

This drug is Alipogene tiparvovec (INN).
KEGG drug D10843
Also called: Glybera (TN)

## Classification
- Anatomical Therapeutic Chemical (ATC) classification > C CARDIOVASCULAR SYSTEM > C10 LIPID MODIFYING AGENTS > C10A LIPID MODIFYING AGENTS, PLAIN > C10AX Other lipid modifying agents > C10AX10 Alipogene tiparvovec
- Target-based classification of drugs > Enzymes > Hydrolases (EC3) > Carboxylic-ester hydrolases > LPL* [HSA_VAR:4023v1]
- New drug approvals in Europe [br08329.html] > European public assessment reports (EPAR) authorised medicine
- New drug approvals in the USA, Europe and Japan [br08328.html] > Approval dates by FDA, EMA and PMDA

## Comment
- Adeno-associated virus serotype 1 (AAV1) vector carrying LPL
- ATC code: C10AX10

## Cross-references
- CAS: 929881-05-0
- PubChem: 319902643
